Exchange/demand reaction in an organism that the file does not name
Subsystem of Published model iCR744, a genome-scale metabolic model of an organism that the file does not name. It holds 47 reactions.
The model file names no subsystems; reactions are grouped by the subsystem or pathway that their identifiers have in BiGG, VMH, KEGG or MetaCyc, so a group may be only a fragment of its pathway.

Boundary reactions, extracellular, both ways: 2ddglcn; ac; alaala; bz; ca2; cd2; cellb; cgly; cit; co2; cobalt2; cro4; cu2; etoh; fe2; fe3; fru; fum; glyc3p; glyclt; gthrd; h; h2; h2o; hexs; k; mg2; mn2; mobd; mops; na1; nh4; ni2; no2; no3; o2; orot; pi; ppa; ptrc; pyr; so4; spmd; succ; tsul; ura; zn2.